# IscR regulon

Organism: Alteromonas macleodii 'Deep ecotype'
Source: RegPrecise 3
Regulator type: Transcription factor
Regulation mode: activator (repressor)
Size: 10 genes in 3 operons
Method: comparative genomics reconstruction; positions are relative to the first gene's start codon

Regulated operons:
Operon iscR-iscS
  Sites: ATACTTGACTAATTTACTGGGTTTT at -88 (score 6.1); ATACTTGACCATTTTAGTCAGGTAT at -63 (score 6.9)
  iscR (MADE_01355): Iron-sulfur cluster regulator IscR
  iscS (MADE_01356): Cysteine desulfurase (EC 2.8.1.7), IscS subfamily
Operon sufB-sufC-sufD-sufS-sufA-sufT-sufE
  Site: ATATTTGAGTGAAATAGTCGGGTAT at -227 (score 6.6)
  sufB (MADE_01357): Iron-sulfur cluster assembly protein SufB
  sufC (MADE_01358): Iron-sulfur cluster assembly ATPase protein SufC
  sufD (MADE_01359): Iron-sulfur cluster assembly protein SufD
  sufS (MADE_01360): Cysteine desulfurase (EC 2.8.1.7), SufS subfamily
  sufA (MADE_01361): Iron binding protein SufA for iron-sulfur cluster assembly
  sufT (MADE_01362): Iron sulfur cluster assembly protein SufT
  sufE (MADE_01363): Sulfur acceptor protein SufE for iron-sulfur cluster assembly
Operon nfuA
  Site: ATACCTGACTGTTTTAGTCAGGTAA at -69 (score 6.5)
  nfuA (MADE_03996): NfuA Fe-S protein maturation

Biological process: Iron-sulfur cluster biogenesis
Effector: Iron-sulfur cluster redox state
Regulator family: Rrf2
Regulator locus tag: MADE_01355
Regulog: IscR - Alteromonadales
